TCEB2: innate immunity interactions
Curated in InnateDB. Organism: Homo sapiens.

- CUL2 physically associates with TCEB2 (physical association). anti tag coimmunoprecipitation, epithelial cell, embryonic kidney cell line, PMID 21145461
- NEDD8 physically associates with TCEB2 (physical association). anti tag coimmunoprecipitation, epithelial cell, embryonic kidney cell line, PMID 21145461